NUP50: pathway-derived functional interactions
Reactome functional interaction network. Organism: Homo sapiens.

NUP50 acts on [activation, catalysis, same complex, shared input] KPNB1, RAN.
NUP50 acts on [activation, catalysis] KPNA1.
NUP50 acts on [activation, same complex, shared input] ALYREF, CASC3, EIF4A3, MAGOH, MAGOHB, NCBP1, NCBP2, NXF1, NXF2, NXT1, POLDIP3, RBM8A, RNPS1, SRRM1, UPF3B, XPO1.
NUP50 acts on [activation, shared input] CDC40, CHTOP, DHX38, SARNP, SLU7, SRSF1, SRSF11, SRSF2, SRSF3, SRSF4, SRSF5, SRSF6, SRSF7, SRSF9, THOC1, THOC2, THOC3, THOC5, THOC6, THOC7, U2AF1, U2AF1L4, U2AF2, ZC3H11A.
NUP50 acts on [activation] CPSF1, CPSF2, CPSF3, CPSF4, DDX20, EIF4E, FIP1L1, GEMIN2, GEMIN4, GEMIN5, GEMIN6, GEMIN7, GEMIN8, PHAX, SLBP, SMN1, SNRPB, SNRPD1, SNRPD2, SNRPD3, SNRPE, SNRPF, SNRPG, SNUPN, SYMPK, WDR33.
NUP50 acts on [catalysis, same complex, shared input] RANBP2.
NUP50 acts on [catalysis, same complex] UBE2I.
NUP50 acts on [catalysis, same reaction] KPNA2.
NUP50 acts on [catalysis] AGO2, AURKB, BIRC5, CDCA8, GCK, GCKR, HDAC4, HIKESHI, HNRNPC, HSPA1B, INCENP, IPO8, KPNA3, KPNA4, KPNA5, KPNA7, MDM2, PML, SP100, SUMO1, SUMO2, SUMO3, TOP2A, XPOT.
NUP50 inhibits (-) [inhibition] IRF3, IRF7.
NUP50 is acted on by [catalysis] CCNB1, CCNB2, CDK1, NEK6, NEK9.
NUP50 is functionally linked, without direction, to [same complex, shared input] AAAS, BANF1, HMGA1, NDC1, NPM1, NUP107, NUP133, NUP153, NUP155, NUP160, NUP188, NUP205, NUP210, NUP214, NUP35, NUP37, NUP42, NUP43, NUP54, NUP58, NUP62, NUP85, NUP88, NUP93, NUP98, POM121, POM121C, PSIP1, RAE1, SEC13, SEH1L, TPR.
NUP50 is functionally linked, without direction, to [same complex] RANGAP1.
NUP50 is functionally linked, without direction, to [same reaction] GLE1, PIAS3.
NUP50 is functionally linked, without direction, to [shared input] DYNC1H1, DYNC1I1, DYNC1I2, DYNC1LI1, DYNC1LI2, DYNLL1, DYNLL2.
NUP50 is inhibited by (-) [inhibition] ISG15.